(S)-6-O-Methylnorlaudanosoline (cpd03927) in ModelSEED biochemistry

formula C17H20NO4, charge 1, mass 301.0; SMILES COc1cc2c(cc1O)[C@H](Cc1ccc(O)c(O)c1)[NH2+]CC2; InChIKey RHMGJTZOFARRHB-ZDUSSCGKSA-O

Synonyms: (S)-3'-Hydroxycoclaurine

KEGG C06517, C06519

Formed in:
- S-Adenosyl-L-methionine + (S)-Norlaudanosoline <=> S-Adenosyl-homocysteine + H+ + (S)-6-O-Methylnorlaudanosoline (rxn03529, EC 2.1.1.128)
Consumed in:
- S-Adenosyl-L-methionine + (S)-6-O-Methylnorlaudanosoline <=> S-Adenosyl-homocysteine + H+ + (S)-Nororientaline (rxn03528, EC 2.1.1.121)
- S-Adenosyl-L-methionine + (S)-6-O-Methylnorlaudanosoline <=> S-Adenosyl-homocysteine + H+ + (S)-3'-Hydroxy-N-methylcoclaurine (rxn15791, EC 2.1.1.115)
- S-Adenosyl-L-methionine + (S)-6-O-Methylnorlaudanosoline <=> S-Adenosyl-homocysteine + H+ + (S)-Norreticuline (rxn39493)